A KEGG ortholog group

Pathways
- Ribosome biogenesis in eukaryotes (map03008)
- Ribosome (map03010)

Functional classification
- KEGG Orthology (KO) > Brite Hierarchies > Protein families: genetic information processing > Ribosome
- KEGG Orthology (KO) > Brite Hierarchies > RNA family > Non-coding RNAs
- Ribosome > Ribosomal RNAs > Eukaryotes
- Non-coding RNAs > Ribosomal RNA > Eukaryotic rRNA

This ortholog is large subunit 5.8S ribosomal RNA.
KEGG ortholog K01986
Symbol: LSU5.8S

Genes in model organisms
- Homo sapiens (human): RNA5-8SN5, RNA5-8SN1, RNA5-8SN4, RNA5-8SN2, RNA5-8SN3, 124907114, 124907115, 124907116, 124907117, 124907118, 124907119, 124907120, 124907121, 124907122, 124907123, 124907124, 124907125, 124907126, 124907127, 124907128, 124907129, 124907130, 124907131, 124907132, 124907133, 124907134, 124907135, 124907136, 124907137, 124907138, 124907139, 124907140, 124907141, 124907142, 124907143, 124907144, 124907145, 124907146, 124907147, 124907148, 124907149, 124907150, 124907151, 124907152, 124907153, 124907154, 124907155, 124907156, 124907160, 124907172, 124907183, 124907194, 124907205, 124907216, 124907227, 124907238, 124907248, 124907258, 124907269, 124907280, 124907291, 124907302, 124907313, 124907324, 124907327, 124907328, 124907329, 124907330, 124907331, 124907332, 124907333, 124907334, 124907335, 124907336, 124907337, 124907338, 124907339, 124907340, 124907341, 124907342, 124907343, 124907439, 124907440, 124907450, 124907458, 124907467, 124907475, 124907476, 124907477, 124907478, 124907479, 124907480, 124907481, 124907482, 124907483, 124907484, 124907485, 124907486, 124907572, 124907573, 124907574, 124907575, 124907576, 124907577, 124907578, 124907579, 124907580, 124907581, 124907582, 124907584, 124907585, 124907586, 124907587, 124907588, 124907589, 124907590, 124907591, 124907592, 124907593, 124907594, 124907595, 124907596, 124907597, 124907598, 124907600, 124907611, 124907622, 124907633, 124907644, 124907655, 124907662, 124907673, 124907684, 124907694, 124907705, 124907709, 124907710, 124907711, 124907712, 124907713, 124907714, 124907715, 124907716, 124907717, 124907718, 124907719, 124907720, 124907721, 124908237, 124908238, 124908239, 124908240, 124908241, 124908242, 124908243, 124908244, 124908245, 124908246, 124908247, 124908248, 124908249, 124908250, 124908257, 124908268, 124908278, 124908289, 124908300, 124908310, 124908316, 124908327, 124908336, 124908347, 124908358, 124908368, 124908369, 124908370, 124908371, 124908372, 124908373, 124908374, 124908375, 124908376, 124908377, 124908378, 124908379, 124908380, 124908381, 124908382, 124908383, 124908384, 124908385, 124908386, 124908387, 124908388, 124908389, 124908390, 124908391, 124908392, 124908393, 124908474, 124908494, 124908504, 124908512, 124908513, 124908514, 124908515, 124908516, 124908517, 124908518, 124908519, 124908520, 124908521, 124908522, 124908523, 124908524, 124908525, 124908527, 124908528
- Mus musculus (house mouse): Rs5-8s1
- Drosophila melanogaster (fruit fly): X:complement(<23280155..>23280277) 5.8SrRNA:CR40454, Y 5.8SrRNA:CR45839, Y 5.8SrRNA:CR45842, Y 5.8SrRNA:CR45852
- Caenorhabditis elegans (nematode): rrn-2.1
- Arabidopsis thaliana (thale cress): AT2G01020, AT3G41979
- Rattus norvegicus (rat): Rn5-8s, 120101120, 120101153, 120101197, 134480628, 134486900, 134486902
- Schizosaccharomyces pombe (fission yeast): SPOM_SPRRNA.52, SPOM_SPRRNA.50, SPOM_SPRRNA.51

References
- Nazar RN et al. Sequence homologies in mammalian 5.8S ribosomal RNA. Biochemistry 15:505-8 (1976) PMID:1252408
- Poll G et al. rRNA maturation in yeast cells depleted of large ribosomal subunit proteins. PLoS One 4:e8249 (2009) PMID:20011513
- Anger AM et al. Structures of the human and Drosophila 80S ribosome. Nature 497:80-5 (2013) PMID:23636399
